Feniralstat hydrochloride (USAN)
KEGG drug D12574

Properties:
Formula: C26H25F2N5O4. HCl
Exact mass: 545.1641
Mol weight: 545.96

Efficacy:
Antiangioedema, Plasma kallikrein inhibitor

Targets:
KLKB1

Pathways of the targets:
Complement and coagulation cascades (hsa04610)

Classification:
Target-based classification of drugs > Peptidases and inhibitors > Serine peptidases > Chymotrypsin family > KLKB1

Comment:
Prophylactic treatment of hereditary angioedema attacks
Chemical structure group: DG03263

Cross-references:
CAS: 2340299-00-3
PubChem: 497620987
